2-Oxohept-3-enedioate
KEGG compound C03063
Also called: 2-Oxohept-3-ene-1,7-dioate

## Properties
* Formula: C7H8O5
* Exact mass: 172.0372
* Mol weight: 172.14

## Reactions
* 2-Oxohept-3-enedioate + H2O <=> 4-Hydroxy-2-oxo-heptanedioate (R04131, EC 4.2.1.-)
* 2-Oxohept-3-enedioate + H2O <=> 2,4-Dihydroxyhept-2-enedioate (R04132, EC 4.2.1.-)
* 5-Carboxy-2-oxohept-3-enedioate <=> 2-Oxohept-3-enedioate + CO2 (R04133, EC 4.1.1.68)
* 2-Oxohept-3-enedioate <=> 2-Hydroxyhepta-2,4-dienedioate (R04134, EC 5.3.3.-)

## Pathways
* Tyrosine metabolism (map00350)
* Metabolic pathways (map01100)
* Microbial metabolism in diverse environments (map01120)
* Degradation of aromatic compounds (map01220)

## Modules
* Homoprotocatechuate degradation, homoprotocatechuate => 2-oxohept-3-enedioate (M00533)

## Cross-references
* PubChem: 5963
* ChEBI: 1254 17205
* J-GLOBAL: J2.368.403I
